1,2-dipalmitoyl-phosphatidylglycerol-phosphate (cpd23599) in ModelSEED biochemistry

formula C38H73O13P2, charge -3, mass 802.0; SMILES CCCCCCCCCCCCCCCC(=O)OC[C@H](COP(=O)([O-])OC[C@@H](O)COP(=O)([O-])[O-])OC(=O)CCCCCCCCCCCCCCC; InChIKey ONJBJMDJKLHMEK-MPQUPPDSSA-K

Synonyms: phosphatidylglycerolphosphate (1,2-di-palmitoyl); phosphatidylglycerophosphate (dihexadecanoyl, n-C16:0)

MetaCyc CPD-12821

Formed in:
- H2O [inside] + ATP [inside] + 1,2-dipalmitoyl-phosphatidylglycerol-phosphate [inside] => ADP [inside] + Phosphate [inside] + H+ [inside] + 1,2-dipalmitoyl-phosphatidylglycerol-phosphate [outside] (rxn18204, EC 3.6.3.1)
- Glycerol-3-phosphate + CDP-1,2-dipalmitoylglycerol <=> CMP + H+ + 1,2-dipalmitoyl-phosphatidylglycerol-phosphate (rxn20553, EC 2.7.8.5)
Consumed in:
- H2O + 1,2-dipalmitoyl-phosphatidylglycerol-phosphate => Phosphate + 1,2-dihexadecanoyl-sn-glycero-3-phospho-(1'-sn-glycerol) (rxn36937, EC 3.1.3.27)